Rintodestrant (USAN)
KEGG drug D11736

## Properties
  Formula: C26H19FO5S
  Exact mass: 462.0937
  Mol weight: 462.49

## Efficacy
  Antineoplastic

## Comment
  Treatment of estrogen receptro (ER+) breast cancer

## Cross-references
  PubChem: 405226602
